# farsoic acid methyltransferase
KEGG ortholog K15824
Symbol: FAMET

[Reactions catalysed]
* Farnesoic acid + S-Adenosyl-L-methionine <=> Methyl farnesoate + S-Adenosyl-L-homocysteine (R08147)

[Pathways]
* Insect hormone biosynthesis (map00981)
* Metabolic pathways (map01100)

[References]
* Gunawardene YI et al. Function and cellular localization of farnesoic acid O-methyltransferase (FAMeT) in the shrimp, Metapenaeus ensis. Eur J Biochem 269:3587-95 (2002) doi:10.1046/j.1432-1033.2002.03048.x
